The Innate Immune Response during the Human Papillomavirus Life Cycle
Regulation of the Innate Immune Response during the Human Papillomavirus Life Cycle. Cary A. Moody. Viruses. 2022 Aug;14(8):1797. PMC9412305, F4

Overview of the extrinsic and intrinsic apoptotic pathways. The mitochondrial (intrinsic) pathway of apoptosis is activated by various cellular stresses (e.g., DNA damage, ER stress, ROS production, viral infection), resulting in mitochondrial outer membrane permeabilization (MOMP) and the release of cytochrome c, triggering formation of the apoptosome and activation of caspase-9. Caspase-9 then cleaves and activates the effector caspases, caspase-3 and -7, leading to apoptosis. The death receptor (extrinsic) pathway of apoptosis is stimulated by the binding of death receptor ligands (e.g., TNF, TRAIL, FASL) to their cognate death receptor and results in activation of the initiator caspase caspase-8. Under conditions of low levels of the inhibitor of apoptosis protein XIAP, which inhibits caspase-9, -3, -7, caspase-8 can directly cleave caspase-3. Under high XIAP conditions, caspase-8 must cleave the pro-apoptotic protein Bid to form tBid, which translocates to the mitochondria to stimulate MOMP by Bax/Bak. MOMP results in the release of SMAC, an inhibitor of XIAP, allowing for activation of caspases-9, -3, -7 []. Created with BioRender.com (accessed on 18 July 2022).

Possible Homo sapiens genes, matched automatically to the figure's text: FAS, BID, BAX, XIAP
Possible Mus musculus genes, matched automatically to the figure's text: Fas, Bid, Bax, Xiap
